Proposed molecular mechanisms of MYB transcription factor in the regulation of expression of target genes
MYB-Mediated Regulation of Anthocyanin Biosynthesis. Huiling Yan, et al. Int J Mol Sci. 2021 Mar;22(6):3103. PMC8002911, Figure 5

Proposed molecular mechanisms of MYB transcription factor in the regulation of expression of target genes []. (A) Anthocyanin synthesis is initiated in binding directly to target gene by the MYB activator. (B) The MYB activator, WD40 repeat (WDR), and bHLH1 proteins form an MBW activation complex that activated structural genes and promoted the accumulation of anthocyanin. (C) The MYB activator, WDR, and bHLH1 proteins form an MBW activation complex that activated the expression of bHLH2 and structural genes and promote the accumulation of anthocyanin. (D) MYB repressors are activated by the MBW complex, that binding to the promoter of the terminal structural gene in the anthocyanin biosynthesis pathway. (E) MYB repressors could inhibit anthocyanin biosynthesis by incorporating into the MBW activation complex as a corepressor or by binding to the promoter of target genes directly. (F) Feedback inhibition is provided by R3-MYB repressors; these are activated by the MBW complex and inhibit the formation of new MBW complexes by titrating bHLH factors.

Possible Homo sapiens genes, matched automatically to the figure's text: MYB
